(RS)-norcoclaurine 6-O-methyltransferase
Rhea reaction RHEA:31907

Enzyme classification: EC 2.1.1.128, (RS)-norcoclaurine 6-O-methyltransferase
Equation: (S)-norcoclaurine + S-adenosyl-L-methionine = (S)-coclaurine + S-adenosyl-L-homocysteine + H(+)
Left side:
- (S)-norcoclaurine [(S)-norcoclaurinium(1+)]: CHEBI:58253; formula C16H18NO3, charge 1; SMILES Oc1ccc(C[C@@H]2[NH2+]CCc3cc(O)c(O)cc32)cc1
- S-adenosyl-L-methionine [S-adenosyl-L-methionine zwitterion]: CHEBI:59789; formula C15H23N6O5S, charge 1; SMILES C[S+](CC[C@H]([NH3+])C(=O)[O-])C[C@H]1O[C@@H](n2cnc3c(N)ncnc32)[C@H](O)[C@@H]1O
Right side:
- (S)-coclaurine [(S)-coclaurinium]: CHEBI:57581; formula C17H20NO3, charge 1; SMILES COc1cc2c(cc1O)[C@H](Cc1ccc(O)cc1)[NH2+]CC2
- S-adenosyl-L-homocysteine [S-adenosyl-L-homocysteine zwitterion]: CHEBI:57856; formula C14H20N6O5S, charge 0; SMILES Nc1ncnc2c1ncn2[C@@H]1O[C@H](CSCC[C@H]([NH3+])C(=O)[O-])[C@@H](O)[C@H]1O
- H(+) [hydron]: CHEBI:15378; formula H, charge 1; SMILES [H+]
Reaction SMILES (left to right): OC1=CC=C(C[C@@H]2[NH2+]CCC3=C2C=C(O)C(O)=C3)C=C1.C[S+](CC[C@H]([NH3+])C(=O)[O-])C[C@H]1O[C@@H](N2C=NC3=C2N=CN=C3N)[C@H](O)[C@@H]1O>>COC1=C/C2=C(\C=C/1O)[C@H](CC1=CC=C(O)C=C1)[NH2+]CC2.NC1=NC=NC2=C1N=CN2[C@@H]1O[C@H](CSCC[C@H]([NH3+])C(=O)[O-])[C@@H](O)[C@H]1O.[H+]
Status: approved, chemically balanced.
Gene Ontology function: GO:0030786 (RS)-norcoclaurine 6-O-methyltransferase activity
Cross-references: MetaCyc 2.1.1.128-RXN; KEGG R05123
Specific form of: norcoclaurine + S-adenosyl-L-methionine = coclaurine + S-adenosyl-L-homocysteine + H(+) (RHEA:19941)

Enzymes curated in Swiss-Prot (1 proteins, 1 organisms):
- Thalictrum flavum subsp. glaucum (Yellow meadow rue): (RS)-norcoclaurine 6-O-methyltransferase (Q5C9L7; experimental; PMID:27232113)

Literature: PMID:7925429
